Dexisometheptene mucate (USAN)
KEGG drug D10923

[Properties]
Formula: (C9H19N)2. C6H10O8
Exact mass: 492.3411
Mol weight: 492.6465

[Efficacy]
Antimigraine, Vasoconstrictor

[Comment]
Treatment of episodic tension-type headache; migraine
Chemical structure group: DG02443

[Cross-references]
CAS: 1631134-71-8
PubChem: 342581780
